Pathway figure: Committed Human CD23-Negative Light-Zone Germinal Center B Cells Delineate Transcriptional Program Supporting Plasma Cell Differentiation
Paper: Committed Human CD23-Negative Light-Zone Germinal Center B Cells Delineate Transcriptional Program Supporting Plasma Cell Differentiation. Kathleen Santamaria, et al. Front Immunol. 2021;12:744573. PMC8674954, F8
Candidate Homo sapiens genes, from OCR of the figure and alias matching: CD40, IL4R, BCR, CR2, CR1, GC, PC, IL21R, PRDM1

Caption: Proposal of an instructive differentiation model of LZ BGC-cells integrating the expression of the CD23 marker. BGC-cells are predominantly CD23- compete for antigen (Ag) when only limited amount of Ag is available (top-left B cells). Fit cells proliferate, retrieve Ag deposited on follicular dendritic cells (FDCs) and receive survival signals from stromal cells (top-middle part). Note that FDCs express IL-4R and may take available IL-4 cytokine - in a non-directed manner [IL-4 broadcasting as called in ()] – produced by Tfh. Both, high and low-affinity cells process Ag and present - in proportion to its affinity - peptide-MHC complex which supports the interaction with cognate Tfh and the delivery of crucial molecules including IL-21, CD40L and IL-4 leading to pSTAT6 expression (right-middle part). The split of the B cell fate depends on the integration of sufficient signals which impacts the maintenance or extinction of the IL-4/pSTAT6 signaling pathway. B cells that have quenched the IL-4/STAT6 signal are unable to express the CD23 marker and progress further to the PB axis of differentiation (bottom-right). These CD23- LZ BGC-cells correspond to pre-PB described previously () which express transiently MYC leading to cell cycle and the committal step of differentiation described elsewhere (). In contrast, CD23+ LZ BGC-cells which have maintained IL-4/STAT6 signaling are prone to apoptosis or give rise to pre-MBCs; the maintenance of CD23 expression depends on the presence of IL-4 and CD40 stimuli (bottom-middle). In the right square, a view of the concerning scRNA-seq data for BGC-cells representing the fate of activated LZ BGC-cells between pre-MBC or PB outputs.
